One subsystem of iECUMN_1333, a genome-scale metabolic model of Escherichia coli UMN026: 1 reaction and 2 genes.

1. 2,4-dihydroxyhept-2-ene-1,7-dioic acid aldolase, EC 4.1.2.52
   2,4-Dihydroxyhept-2-enedioate => Pyruvate + Succinic semialdehyde  (cytosol)
   Genes: hpaI [ECUMN_4969] and yfaU [ECUMN_2586]

Subsystem: Alternate Carbon metabolism